MNXR148674: acetyl-CoA:2-deoxystreptamine-antibiotic N3'-acetyltransferase

Reaction: acetyl-CoA + a 2-deoxystreptamine antibiotic = 2 H(+) + CoA + N(3)-acetyl-2-deoxystreptamine antibiotic
Mass and charge balanced.
Compounds:
- acetyl-CoA (MNXM1104266; chebi:57288), C23H34N7O17P3S, charge -4, SMILES CC(=O)SCCNC(=O)CCNC(=O)[C@H](O)C(C)(C)COP(=O)([O-])OP(=O)([O-])OC[C@H]1O[C@@H](N2C=NC3=C2N=CN=C3N)[C@H](O)[C@@H]1OP(=O)([O-])[O-]
- a 2-deoxystreptamine antibiotic (MNXM731631; chebi:77452), C6H14N2O3*2, charge 2, SMILES [*]O[C@@H]1[C@@H](O)[C@H](O[*])[C@@H]([NH3+])C[C@H]1[NH3+]
- H(+) (MNXM1; mnx:PROTON), H, charge 1, SMILES [H+]
- CoA (MNXM727276; chebi:57287), C21H32N7O16P3S, charge -4, SMILES CC(C)(COP(=O)([O-])OP(=O)([O-])OC[C@H]1O[C@@H](N2C=NC3=C2N=CN=C3N)[C@H](O)[C@@H]1OP(=O)([O-])[O-])[C@@H](O)C(=O)NCCC(=O)NCCS
- N(3)-acetyl-2-deoxystreptamine antibiotic (MNXM738525; chebi:16844), C8H14N2O4*2, charge 0, SMILES [*]O[C@@H]1[C@@H](O)[C@H](O[*])[C@@H](NC(C)=O)C[C@H]1N
EC numbers: 2.3.1.81 (aminoglycoside N(3)-acetyltransferase)

The same reaction in each source database:
- KEGG R04348 (acetyl-CoA:2-deoxystreptamine-antibiotic N3'-acetyltransferase): Acetyl-CoA + 2-Deoxystreptamine antibiotic <=> CoA + N3-Acetyl-2-deoxystreptamine antibiotic
- ModelSEED rxn06660 (Acetyl-CoA:2-deoxystreptamine-antibiotic N3'-acetyltransferase; R04348): Acetyl-CoA + 2-Deoxystreptamine antibiotic = CoA + H+ + N3'-Acetyl-2-deoxystreptamine antibiotic
